Organism: Stutzerimonas stutzeri (strain A1501) (Pseudomonas stutzeri)

Member: tRNA-cytidine(32) 2-sulfurtransferase, gene ttcA (PST_1276), UniProt A4VJ19, EC 2.8.1.-
  cytidine(32) in tRNA + S-sulfanyl-L-cysteinyl-[cysteine desulfurase] + AH2 + ATP => 2-thiocytidine(32) in tRNA + L-cysteinyl-[cysteine desulfurase] + A + AMP + diphosphate + H(+) [RHEA:57048]
  Cofactors: Mg(2+), [4Fe-4S] cluster
  Location: Cytoplasm
  Function: Catalyzes the ATP-dependent 2-thiolation of cytidine in position 32 of tRNA, to form 2-thiocytidine (s(2)C32). The sulfur atoms are provided by the cysteine/cysteine desulfurase (IscS) system.
  Evidence for the pathway: by sequence model

Pathway: tRNA modification in Stutzerimonas stutzeri (strain A1501) (Pseudomonas stutzeri).
